# Nudix hydrolase (Nudix hydrolase 1, NUDT1, UniProt Q9CA40)

Organism: Arabidopsis thaliana
EC: 3.6.1.67

## Function
Nudix hydrolase 1 from the Nudix (NUcleotide DIphosphates linked to some moiety X) protein family of phosphohydrolases is an enzyme in the cytosol that catalyzes the second chemical reaction in pterin biosynthesis (precursor of folate biosynthesis) whereby a pyrophosphate is eliminated from dihydroneopterin phosphate. However, this enzyme is non-specific for this reaction, and therefore the true dihydroneopterin triphosphate diphosphatase may yet to be found.

## Reactions catalysed
Dihydroneopterin triphosphate + Water => Dihydroneopterin phosphate + Pyrophosphate + Hydrogen Ion